Sesquiterpenoid and triterpenoid biosynthesis in Papiliotrema laurentii
Subsystem of papla-GEM, a genome-scale metabolic model of Papiliotrema laurentii. It holds 3 reactions and 2 genes.

- H+ + NADH + oxygen + squalene -> (S)-2,3-epoxysqualene + H2O + NAD in the endoplasmic reticulum. squalene epoxidase (NAD) (EC 1.14.14.17), encoded by PAPLA_02897.
- H+ + NADPH + oxygen + squalene -> (S)-2,3-epoxysqualene + H2O + NADP(+) in the endoplasmic reticulum. squalene epoxidase (NADP) (EC 1.14.14.17), encoded by PAPLA_02897.
- 2 farnesyl diphosphate + H+ + NADPH -> 2 diphosphate + NADP(+) + squalene in the cytoplasm. squalene synthase (EC 2.5.1.21), encoded by PAPLA_00739.

Genes: PAPLA_02897, PAPLA_00739